MNXR155240: CDP-choline: diacylglycerol choline phosphotransferase (22:6(4Z,7Z,10Z,13Z,16Z,19Z)/14:0)

Reaction: 1,2-Diacyl-sn-glycerol(22:6(4Z,7Z,10Z,13Z,16Z,19Z)/14:0) (MNXM1091576) + CDP-choline (MNXM1103046) = Phosphatidylcholine(22:6(4Z,7Z,10Z,13Z,16Z,19Z)/14:0) (MNXM1093809) + CMP (MNXM1103302)
Not balanced or not checked.
Compounds:
- 1,2-Diacyl-sn-glycerol(22:6(4Z,7Z,10Z,13Z,16Z,19Z)/14:0) (MNXM1091576; biggM:12dgr226n3140)
- CDP-choline (MNXM1103046; chebi:58779), C14H25N4O11P2, charge -1, SMILES C[N+](C)(C)CCOP(=O)([O-])OP(=O)([O-])OC[C@H]1O[C@@H](N2C=CC(N)=NC2=O)[C@H](O)[C@@H]1O
- Phosphatidylcholine(22:6(4Z,7Z,10Z,13Z,16Z,19Z)/14:0) (MNXM1093809; biggM:pc226n3140)
- CMP (MNXM1103302; chebi:60377), C9H12N3O8P, charge -2, SMILES NC1=NC(=O)N([C@@H]2O[C@H](COP(=O)([O-])[O-])[C@@H](O)[C@H]2O)C=C1

The same reaction in each source database:
- BiGG CHOPT_DHA_MYRS_c (CDP-choline: diacylglycerol choline phosphotransferase (22:6(4Z,7Z,10Z,13Z,16Z,19Z)/14:0)): CMP C9H12N3O8P + H+ + Phosphatidylcholine(22:6(4Z,7Z,10Z,13Z,16Z,19Z)/14:0) = CDPcholine C14H25N4O11P2 + 1,2-Diacyl-sn-glycerol(22:6(4Z,7Z,10Z,13Z,16Z,19Z)/14:0)
